C1b-C1x:O2b+*-*+C1z:C2b-C2x; C2b-C1y:*-O1a:C1b+C2c-C1x+C1z; C2c-C1z:*-C1x:C1a+C1a+C2b-C1a+C1a+C1y
KEGG reaction class RC03301 (atom-type changes at the reaction centre, the different atoms and the matched atoms)

Substrate-product pairs:
* Geranylgeranyl diphosphate / (1S,4E,8E,12E)-2,2,5,9,13-Pentamethylcyclopentadeca-4,8,12-trien-1-ol

Reactions:
* Geranylgeranyl diphosphate + H2O <=> (1S,4E,8E,12E)-2,2,5,9,13-Pentamethylcyclopentadeca-4,8,12-trien-1-ol + Diphosphate (R10899)
